KLF1
Type: protein
Organism: Homo sapiens
Identifier: Q13351
Protein name: Krueppel-like factor 1

Curated causal relations that act on it:
1. CBP/p300 (complex: EP300, CREBBP) up-regulates the activity of KLF1 by acetylation.
  Evidence (PMID 9707565; Homo sapiens, erythroid cell; Regulation): CBP and p300, but Not P/CAF, Enhance EKLF Trans-activation in Erythroid Cells. We find that EKLF is an acetylated transcription factor, and that it interacts in vivo with CBP, p300, and P/CAF. However, its interactions with these histone acetyltransferases are not equivalent, as CBP and p300, but not P/CAF, utilize EKLF as a substrate for in vitro acetylation within its trans-activation region.
2. CREBBP (Histone lysine acetyltransferase CREBBP) up-regulates the activity of KLF1 by acetylation at Lys288 (CAHPGCGkSYTKSSH).
  Evidence (PMID 11259590; Homo sapiens; Regulation): EKLF residues acetylated by CREB binding protein (CBP) in vitro map to Lys-288 in its transactivation domain and Lys-302 in its zinc finger domain.
3. CSNK2A1 (Casein kinase II subunit alpha) up-regulates the activity of KLF1 by phosphorylation at Thr23 (ALGPFPDtQDDFLKW).
  Evidence (PMID 9722526; Mus musculus, MEL cell; 2): Regulation of erythroid Kr ppel-like factor (EKLF) transcriptional activity by phosphorylation of a protein kinase casein kinase II site within its interaction domain. the transactivation capability of EKLF is augmented by co-transfection of CKIIalpha. in vitro assays demonstrate that CKIIalpha interacts with EKLF, and that the EKLF interaction domain is phosphorylated by CKII only at Thr-41
4. CSNK2A2 (Casein kinase II subunit alpha') up-regulates the activity of KLF1 by phosphorylation at Thr23 (ALGPFPDtQDDFLKW).
  Evidence (PMID 9722526; Mus musculus, MEL cell; 2): Regulation of erythroid Krppel-like factor (EKLF) transcriptional activity by phosphorylation of a protein kinase casein kinase II site within its interaction domain. the transactivation capability of EKLF is augmented by co-transfection of CKIIalpha. in vitro assays demonstrate that CKIIalpha interacts with EKLF, and that the EKLF interaction domain is phosphorylated by CKII only at Thr-41
5. GATA1 (Erythroid transcription factor) increases the expression of KLF1 by transcriptional regulation (indirect).
  Evidence (PMID 8195185; Mus musculus): Regulation of the Erythroid Kruppel-like Factor (EKLF) Gene Promoter by the Erythroid Transcription Factor GATA-l.Accordingly,we have also demonstrated that GATA-2, like GATA-1, is able to activate the EKLF promoter in NIH3T3.
6. GATA2 (Endothelial transcription factor GATA-2) increases the expression of KLF1 by transcriptional regulation (indirect).
  Evidence (PMID 8195185; Mus musculus): Regulation of the Erythroid Kruppel-like Factor (EKLF) Gene Promoter by the Erythroid Transcription Factor GATA-l.Accordingly,we have also demonstrated that GATA-2, like GATA-1, is able to activate the EKLF promoter in NIH3T3.
7. FLI1 (Friend leukemia integration 1 transcription factor) down-regulates the activity of KLF1 by binding.
  Evidence (PMID 12556498; Mus musculus, MEL cell): FLI-1 represses the transcriptional activity of EKLF.Our data indicate that the ETS domain of FLI-1 is absolutely required to inhibit EKLF activity. Since the FLI-1 ETS domain interacts with the DNA binding domain of EKLF, one possibility could be that FLI-1 inhibits the binding of EKLF to its DNA targets